Folate Metabolism in Escherichia coli UTI89
Subsystem of iUTI89_1310, a genome-scale metabolic model of Escherichia coli UTI89. It holds 9 reactions and 10 genes.

- Glycolaldehyde + H2O + NAD+ => Glycolate + 2 H+ + NADH in the cytosol. Glycolaldehyde dehydrogenase (EC 1.2.1.21), encoded by aldA [UTI89_C1637].
- 10-Formyltetrahydrofolate + H2O => Formate + H+ + 5,6,7,8-Tetrahydrofolate in the cytosol. Formyltetrahydrofolate deformylase (EC 3.5.1.10), encoded by purU [UTI89_C1428].
- ATP + Formate + 5,6,7,8-Tetrahydrofolate => 10-Formyltetrahydrofolate + ADP + Phosphate in the cytosol. Formate-tetrahydrofolate ligase (EC 6.3.4.3), no gene assigned.
- H2O + 5,10-Methenyltetrahydrofolate <=> 10-Formyltetrahydrofolate + H+ in the cytosol. Methenyltetrahydrofolate cyclohydrolase (EC 3.5.4.9, 1.5.1.15), encoded by folD [UTI89_C0559].
- Glycine + NAD+ + 5,6,7,8-Tetrahydrofolate => CO2 + 5,10-Methylenetetrahydrofolate + NADH + Ammonium in the cytosol. Glycine Cleavage System (EC 1.4.4.2, 1.8.1.4, 2.1.2.10), encoded by gcvH [UTI89_C3289] and gcvP [UTI89_C3288] and gcvT [UTI89_C3290] and lpdA [UTI89_C0129].
- 5,10-Methylenetetrahydrofolate + NADP+ <=> 5,10-Methenyltetrahydrofolate + NADPH in the cytosol. Methylenetetrahydrofolate dehydrogenase (NADP) (EC 1.5.1.5), encoded by folD [UTI89_C0559].
- H2O + 5,10-Methenyltetrahydrofolate => 5-Formyltetrahydrofolate + H+ in the cytosol. Tetrahydrofolate aminomethyltransferase (EC 2.1.2.10), encoded by glyA [UTI89_C2870].
- 5-Formyltetrahydrofolate + H+ => H2O + 5,10-Methenyltetrahydrofolate in the cytosol. Aminomethyltransferase (EC 2.1.2.10), encoded by ygfA [UTI89_C3298].
- 2 H+ + 5,10-Methylenetetrahydrofolate + NADH => 5-Methyltetrahydrofolate + NAD+ in the cytosol. 5,10-methylenetetrahydrofolate reductase (NADH) (EC 1.5.1.20), encoded by metF [UTI89_C4531].

Genes: purU, ygfA, gcvH, gcvP, gcvT, lpdA, aldA, folD, metF, glyA